Relations of Homo sapiens S-(9-deoxy-delta9,12-PGD2)-glutathione in Recon X, through Pathway Commons
The pairs below are inferred automatically from reactions and complexes. Any citations are for those, not for the pair itself.

S-(9-deoxy-delta9,12-PGD2)-glutathione is produced from S-(11-OH-9-deoxy-delta9,12-PGD2)-glutathione [PMID 9755286]; glutathionate(1-) [PMID 9755286].
S-(9-deoxy-delta9,12-PGD2)-glutathione is used to produce S-(11-OH-9-deoxy-delta9,12-PGD2)-glutathione [PMID 9755286]; glutathionate(1-) [PMID 9755286].